A glycan

Properties
Mass: 1883.7
Composition: (GlcNAc)2 (Man)9

This glycan is (GlcNAc)2 (Man)9.
KEGG glycan G04529

Cross-references
CCSD
GlyTouCan: G74673OI
JCGGDB: JCGG-STR011016
